ModelSEED biochemistry: compounds

5-exo-Hydroxy-1,2-campholide (cpd02396): formula C10H16O3, charge 0, mass 184.0; SMILES CC12C[C@@H](O)C(CC(=O)O1)C2(C)C; InChIKey CLHVOQQIYBCJNZ-PRZNWYJVSA-N; KEGG C03843
6-Acetamido-3-aminohexanoate (cpd02399): formula C8H16N2O3, charge 0, mass 188.0; SMILES CC(=O)NCCCC([NH3+])CC(=O)[O-]; InChIKey MBZWIPOSTWTKSV-UHFFFAOYSA-N; synonyms 3-AMINO-6-ACETAMIDOHEXANOATE; 3-amino-6-acetamidohexanoate; 6-acetamido-3-ammoniohexanoate; N6-acetyl-beta-lysine; Nepsilon-acetyl-beta-lysine; KEGG C03846; MetaCyc 3-AMINO-6-ACETAMIDOHEXANOATE; ChEBI 58498; reaction: 2-Oxoglutarate + 6-Acetamido-3-aminohexanoate <=> L-Glutamate + 6-Acetamido-3-oxohexanoate (rxn02829)
Adenosine 2',5'-bisphosphate (cpd02401): formula C10H11N5O10P2, charge -4, mass 425.0; SMILES Nc1ncnc2c1ncn2[C@@H]1O[C@H](COP(=O)([O-])[O-])[C@@H](O)[C@H]1OP(=O)([O-])[O-]; InChIKey AEOBEOJCBAYXBA-KQYNXXCUSA-J; synonyms 2',5'-ADP; 2'-PAP; 2'-phosphoadenosine 5'-phosphate; adenosine-2',5'-bisphosphate; KEGG C03850; MetaCyc CPD0-1187
Bis(glycerophospho)-glycerol (cpd02404): formula C9H20O13P2, charge -2, mass 398.0; SMILES O=P([O-])(OCC(O)CO)OCC(O)COP(=O)([O-])OCC(O)CO; InChIKey RCBRFGAYXGRKBS-UHFFFAOYSA-L; synonyms bis(glycerophosphoglycerol); KEGG C03853; MetaCyc BISGLYCEROPHOSPHOGLYCEROL
D-Fructosyl-D-fructofuranose (cpd02406): formula C12H22O11, charge 0, mass 342.0; SMILES OC[C@H]1O[C@](O)(COC[C@H]2O[C@](O)(CO)[C@@H](O)[C@@H]2O)[C@@H](O)[C@@H]1O; InChIKey IDZUORIWVBRHPH-TWOHWVPZSA-N; KEGG C03857
D-Glucosyldihydrosphingosine (cpd02407): formula C24H50NO7, charge 1, mass 464.0; SMILES CCCCCCCCCCCCCCCC(O)C([NH3+])CO[C@@H]1O[C@H](CO)[C@@H](O)[C@H](O)[C@H]1O; InChIKey FIFSBOWKHSUGDL-QXOUKQTJSA-O; KEGG C03858
Deaminohydroxyblasticidin S (cpd02408): formula C17H26N7O6, charge 1, mass 424.0; SMILES CN(CCC([NH3+])CC(=O)N[C@H]1C=C[C@H](n2ccc(=O)[nH]c2=O)O[C@@H]1C(=O)[O-])C(N)=[NH2+]; InChIKey REIIQZAQCCFGIJ-LBLJTAPMSA-O; synonyms deaminohydroxyblasticidin S cation; KEGG C03860; MetaCyc DEAMINOHYDROXYBLASTICIDIN-S; ChEBI 57697; reaction: H2O + H+ + Blasticidin S => NH3 + Deaminohydroxyblasticidin S (rxn02694)
Dibenzo[1,4]dioxin-2,3-dione (cpd02409): formula C12H6O4, charge 0, mass 214.0; SMILES O=c1cc2oc3ccccc3oc-2cc1=O; InChIKey OEZWQQMRIGCJRU-UHFFFAOYSA-N; synonyms Diphenylene dioxide 2,3-quinone; Diphenylenedioxide-2,3-quinone; dibenzo[b,e][1,4]dioxine-2,3-dione; oxanthrene-2,3-dione; KEGG C03861; MetaCyc CPD-324; ChEBI 17036; reaction: 3 O2 + 4 Catechol => 6 H2O + 2 Dibenzo[1,4]dioxin-2,3-dione (rxn00057)
Ethyl (R)-3-hydroxyhexanoate (cpd02410): formula C8H16O3, charge 0, mass 160.0; SMILES CCC[C@@H](O)CC(=O)OCC; InChIKey LYRIITRHDCNUHV-SSDOTTSWSA-N; synonyms (R)-3-hydroxyhexanoic acid ethyl ester; 3-hydroxyhexanoic acid ethyl ester; ethyl (3R)-3-hydroxyhexanoate; KEGG C03864; MetaCyc ETHYL-R-3-HYDROXYHEXANOATE; ChEBI 16641; reaction: NADP + Ethyl (R)-3-hydroxyhexanoate <=> NADPH + H+ + Ethyl butyrylacetate (rxn02872)
Ethyl (S)-3-hydroxyhexanoate (cpd02411): formula C8H16O3, charge 0, mass 160.0; SMILES CCC[C@H](O)CC(=O)OCC; InChIKey LYRIITRHDCNUHV-ZETCQYMHSA-N; synonyms ethyl (3S)-3-hydroxyhexanoate; KEGG C03865; MetaCyc ETHYL-S-3-HYDROXYHEXANOATE; ChEBI 16036; reaction: NADP + Ethyl (S)-3-hydroxyhexanoate <=> NADPH + H+ + Ethyl butyrylacetate (rxn02873)
Piperine (cpd02417): formula C17H19NO3, charge 0, mass 285.0; SMILES O=C(/C=C/C=C/c1ccc2c(c1)OCO2)N1CCCCC1; InChIKey MXXWOMGUGJBKIW-YPCIICBESA-N; synonyms (E,E)-1-piperoylpiperidine; 1-Piperoyl-piperidine; 1-[(2E,4E)-5-(1,3-benzodioxol-5-yl)-1-oxo-2,4-pentadienyl]piperidine; 1-[(2E,4E)-5-(1,3-benzodioxol-5-yl)-2,4-pentadienoyl]piperidine; 1-[(2E,4E)-5-(1,3-benzodioxol-5-yl)penta-2,4-dienoyl]piperidine; 1-piperoylpiperidine; N-(E,E)-piperoyl-piperidine; N-[(E,E)-Piperoyl]piperidine; KEGG C03882; MetaCyc N-EE-PIPEROYL-PIPERIDINE; ChEBI 28821; reaction: Piperidine + (E,E)-Piperoyl-CoA <=> CoA + H+ + Piperine (rxn02805)
Palmitoylphosphatidylcholine (cpd02422): formula C25H49NO8PR, charge 0, mass 523.0; SMILES *C(=O)OC(COC(=O)CCCCCCCCCCCCCCC)COP(=O)([O-])OCC[N+](C)(C)C; KEGG C03889; reaction: 11-cis-Retinol + Palmitoylphosphatidylcholine <=> 11-cis-Retinyl palmitate + 3-Lysolecithin (rxn11899)
Propane-1,2-diol 1-phosphate (cpd02423): formula C3H7O5P, charge -2, mass 155.0; SMILES CC(O)COP(=O)([O-])[O-]; InChIKey PDKDLYHHQBVFJL-UHFFFAOYSA-L; synonyms 1,2-propanediol 1-phosphate; 1-(phosphonatooxy)propan-2-ol; 2-hydroxypropyl phosphate; 2-hydroxypropyl phosphate dianion; KEGG C03894; MetaCyc 12-PROPANEDIOL-1-PHOSPHATE; ChEBI 58352; reaction: NAD + Propane-1,2-diol 1-phosphate <=> NADH + H+ + Acetol phosphate (rxn02958)
S-(4-Bromophenyl)-L-cysteine (cpd02426): formula C9H10BrNO2S, charge 0, mass 276.0; SMILES [NH3+][C@@H](CSc1ccc(Br)cc1)C(=O)[O-]; InChIKey JULKRQGCYVMHSB-QMMMGPOBSA-N; synonyms (2R)-2-ammonio-3-[(4-bromophenyl)sulfanyl]propanoate; (2R)-2-azaniumyl-3-[(4-bromophenyl)sulfanyl]propanoate; 2-amino-3-(4-bromophenyl)sulfanyl-propanoic acid; KEGG C03900; MetaCyc S-4-BROMOPHENYL-L-CYSTEINE; ChEBI 58257; reaction: 2-Oxoglutarate + S-(4-Bromophenyl)-L-cysteine <=> L-Glutamate + S-(4-Bromophenyl)-mercaptopyruvate (rxn03013)
(24R,28R)-Fucosterol epoxide (cpd02430): formula C29H48O2, charge 0, mass 428.0; SMILES CC(C)[C@@]1(CC[C@@H](C)[C@H]2CC[C@H]3[C@@H]4CC=C5C[C@@H](O)CC[C@]5(C)[C@H]4CC[C@]23C)O[C@@H]1C; InChIKey XUBCLKHKJZCPFZ-UMKPQZCOSA-N; synonyms (24R,24'R)-Fucosterol epoxide; (24R,24'R)-fucosterol epoxide; (24R,24(1)R)-24,24(1)-epoxystigmast-5-en-3beta-ol; (24R,24(1)R)-Fucosterol epoxide; (24R,24(1)R)-fucosterol epoxide; (24R,241R)-fucosterol epoxide; (24R,28R)-24,28-epoxystigmast-5-en-3beta-ol; (3beta,24R,28R)-24,28-Epoxystigmast-5-en-3-ol; KEGG C03910; MetaCyc CPD-51; ChEBI 15577; reaction: (24R,28R)-Fucosterol epoxide <=> Acetaldehyde + Desmosterol (rxn02643)
2,4-Dioxotetrahydropyrimidine (cpd02437): formula C4H6N2O2, charge 0, mass 114.0; BiGG 56dura; reaction: PPi + 2,4-Dioxotetrahydropyrimidine D-ribonucleotide <=> PRPP + 2,4-Dioxotetrahydropyrimidine (rxn03019)
3-Dehydro-2-deoxy-D-gluconate (cpd02441): formula C6H9O6, charge -1, mass 177.0; SMILES O=C([O-])CC(=O)[C@H](O)[C@H](O)CO; InChIKey CNLFCQPCBQQMHK-XINAWCOVSA-M; synonyms 2-deoxy-3-dehydro-D-gluconate; 2-deoxy-3-ketogluconate; 2-deoxy-3-oxogluconate; 2-deoxy-D-erythro-hex-3-ulosonate; 3-dehydro-2-deoxy-D-gluconate cation; 3-dehydro-2-deoxy-D-gluconate(1-); 3-dehydro-2-deoxy-gluconate; de-O-K-gluconate; KEGG C03926; MetaCyc DE-O-K-GLUCONATE; ChEBI 57839; BiGG 3ddgc; reaction: NAD + 2-Deoxy-D-gluconate <=> NADH + H+ + 3-Dehydro-2-deoxy-D-gluconate (rxn02842)
3-Hydroxy-4H-pyrid-4-one (cpd02442): formula C5H5NO2, charge 0, mass 111.0; reaction: H2O + L-Mimosine <=> L-Serine + 3-Hydroxy-4H-pyrid-4-one (rxn03022)
3-Phosphoglycerol-glutathione (cpd02443): formula C13H22N3O11PS, charge -2, mass 460.0; SMILES [NH3+][C@@H](CCC(=O)N[C@@H](CS)C(=O)NCC(=O)[O-])C(=O)OCC(O)COP(=O)([O-])[O-]; InChIKey CKTQNSWWNVYDSI-NPPUSCPJSA-L; KEGG C03928
3-tert-Butyl-5-methylcatechol (cpd02444): formula C11H16O2, charge 0, mass 180.0; SMILES Cc1cc(O)c(O)c(C(C)(C)C)c1; InChIKey YKYXORJDSTUCTN-UHFFFAOYSA-N; KEGG C03929
3alpha-Hydroxyglycyrrhetinate (cpd02445): formula C30H45O4, charge -1, mass 469.0; SMILES CC1(C)[C@H](O)CC[C@]2(C)[C@H]3C(=O)C=C4[C@@H]5C[C@@](C)(C(=O)[O-])CC[C@]5(C)CC[C@@]4(C)[C@]3(C)CC[C@@H]12; InChIKey MPDGHEJMBKOTSU-GBWCSKBLSA-M; synonyms 3-alpha-hydroxyglycyrrhetinate; 3alpha-hydroxy-11-oxoolean-12-en-30-oate; 3alpha-hydroxyglycyrrhetinate anion; KEGG C03930; MetaCyc 3-ALPHA-HYDROXYGLYCYRRHETINATE; ChEBI 57729; reaction: NADP + 3alpha-Hydroxyglycyrrhetinate <=> NADPH + H+ + 3-Oxoglycyrrhetinate (rxn02868)
Glycolyl-D-mannosaminolactone (cpd02452): formula C8H13NO7, charge 0, mass 235.0; SMILES O=C(CO)N[C@@H]1C(=O)O[C@H](CO)[C@@H](O)[C@@H]1O; InChIKey HGKMWYVYIMDKCV-VYNVVFCLSA-N; synonyms N-Glycolyl-D-mannosaminolactone; KEGG C03948
N-Acetylglucosamine 4-sulfate (cpd02454): formula C8H14NO9S, charge -1, mass 300.0; SMILES CC(=O)N[C@@H]1[C@@H](O)[C@H](OS(=O)(=O)[O-])[C@@H](CO)O[C@H]1O; InChIKey WHCJUIFHMJFEFZ-FMDGEEDCSA-M; synonyms N-Acetyl-D-glucosamine 4-sulfate; KEGG C03953
TRH (cpd02457): formula C16H22N6O4, charge 0, mass 362.0; SMILES NC(=O)[C@@H]1CCCN1C(=O)[C@H](Cc1cnc[nH]1)NC(=O)[C@@H]1CCC(=O)N1; InChIKey XNSAINXGIQZQOO-SRVKXCTJSA-N; synonyms Protirelin; Thyroliberin; Thyrotropin releasing hormone; Thyrotropin-releasing hormone; KEGG C03958
1-Aminocyclopentanecarboxylate (cpd02463): formula C6H11NO2, charge 0, mass 129.0; SMILES [NH3+]C1(C(=O)[O-])CCCC1; InChIKey NILQLFBWTXNUOE-UHFFFAOYSA-N; synonyms 1-Aminocyclopentanecarboxylic acid; 1-amino-1-carboxycyclopentane; 1-aminocyclopentane-1-carboxylate; 1-aminocyclopentanecarboxylic acid; Cycloleucine; cycloleucin; cycloleucine; KEGG C03969; MetaCyc CPD-19526
1F-alpha-D-Galactosylraffinose (cpd02464): formula C24H42O21, charge 0, mass 666.0; SMILES OC[C@H]1O[C@H](OC[C@H]2O[C@@](CO)(O[C@H]3O[C@H](CO[C@H]4O[C@H](CO)[C@H](O)[C@H](O)[C@H]4O)[C@@H](O)[C@H](O)[C@H]3O)[C@@H](O)[C@@H]2O)[C@H](O)[C@@H](O)[C@H]1O; InChIKey VGKIRQHUZIZMIP-XNSRJBNMSA-N; synonyms Lychnose; KEGG C08242; MetaCyc CPD-169; reaction: 2 Melitose <=> Sucrose + 1F-alpha-D-Galactosylraffinose (rxn00031)
2-Deoxystreptamine 4-phosphate (cpd02468): formula C6H15N2O6P, charge 0, mass 243.0; SMILES [NH3+][C@@H]1C[C@H]([NH3+])[C@@H](OP(=O)([O-])[O-])[C@H](O)[C@H]1O; InChIKey UBXDUQZBZKTGSW-FPRJBGLDSA-N; KEGG C03980
3-Iodo-4-hydroxyphenylpyruvate (cpd02473): formula C9H6IO4, charge -1, mass 305.0; SMILES O=C([O-])C(=O)Cc1ccc(O)c(I)c1; InChIKey CDAHFUWPMGXLON-UHFFFAOYSA-M; KEGG C03987
3F-alpha-D-Galactosylraffinose (cpd02474): formula C24H42O21, charge 0, mass 666.0; SMILES OC[C@H]1O[C@H](O[C@H]2[C@H](O)[C@@H](CO)O[C@@]2(CO)O[C@H]2O[C@H](CO[C@H]3O[C@H](CO)[C@H](O)[C@H](O)[C@H]3O)[C@@H](O)[C@H](O)[C@H]2O)[C@H](O)[C@@H](O)[C@H]1O; InChIKey ZJTKROCMWYBRPX-DFMCVVGJSA-N; synonyms Isolychnose; alpha-D-Gal-(1->6)-alpha-D-Glc-(1->2)-beta-D-Fru-(1&harr,3)-alpha-D-Gal; alpha-D-Gal-(1->6)-alpha-D-Glc-(1->2)-beta-D-Fru-(1<->3)-alpha-D-Gal; isolychnose; KEGG C03989; MetaCyc CPD-16418; reaction: 2 Melitose <=> Sucrose + 3F-alpha-D-Galactosylraffinose (rxn13958)
p-Nitrophenyl-3-ketovalidamine (cpd02478): formula C13H16N2O6, charge 0, mass 296.0; SMILES O=C1[C@@H](O)[C@@H](Nc2ccc([N+](=O)[O-])cc2)C[C@H](CO)[C@H]1O; InChIKey JYWZXKMMEIJNKK-IGCXTIMSSA-N; synonyms (2R,3R,5S,6S)-2,6-dihydroxy-3-(hydroxymethyl)-5-[(4-nitrophenyl)amino]cyclohexanone; 4-Nitrophenyl-3-ketovalidamine; 4-nitrophenyl-3-ketovalidamine; N-(4-nitrophenyl)-3-ketovalidamine; N-(4-Nitrophenyl)-3-ketovalidamine; KEGG C03995; MetaCyc 4-NITROPHENYL-3-KETOVALIDAMINE; ChEBI 15984; reaction: p-Nitrophenyl-3-ketovalidamine => p-Nitroaniline + 5D-(5/6)-5-C-(Hydroxymethyl)-2,6-dihydroxy-2-cyclohexen-1-one (rxn03032)
Benzyl 2-methyl-3-oxobutanoate (cpd02482): formula C12H14O3, charge 0, mass 206.0; SMILES CC(=O)C(C)C(=O)OCc1ccccc1; InChIKey OKNHVWOSKITDKX-UHFFFAOYSA-N; synonyms 2-methyl-3-oxo-butanoic acid benzyl ester; benzyl 2-methylacetoacetate; benzyl-2-methyl-3-oxobutanoate; KEGG C04000; MetaCyc BENZYL-2-METHYL-3-OXOBUTANOATE; ChEBI 16079; reaction: NADP + Benzyl (2R,3S)-2-methyl-3-hydroxybutanoate <=> NADPH + H+ + Benzyl 2-methyl-3-oxobutanoate (rxn03033)
Lysopine (cpd02490): formula C9H18N2O4, charge 0, mass 218.0; SMILES C[C@@H]([NH2+][C@@H](CCCC[NH3+])C(=O)[O-])C(=O)[O-]; InChIKey ZZYYVZYAZCMNPG-RQJHMYQMSA-N; synonyms (2S)-6-azaniumyl-2-{[(1R)-1-carboxylatoethyl]azaniumyl}hexanoate; (R)-N(2)-(1-carboxyethyl)-L-lysine; N2-(D-1-carboxyethyl)-L-lysine; D-Lysopine; D-lysopine; D-lysopine zwitterion; N2-(D-1-Carboxyethyl)-L-lysine; KEGG C04020; MetaCyc CPD-306; ChEBI 58058; reaction: H2O + NADP + Lysopine <=> NADPH + Pyruvate + L-Lysine + H+ (rxn00314)
4-Hydroxy-4-methyl-2-oxoadipate (cpd02504): formula C7H8O6, charge -2, mass 188.0; SMILES CC(O)(CC(=O)[O-])CC(=O)C(=O)[O-]; InChIKey VSMPEEWSBJTSLD-UHFFFAOYSA-L; KEGG C04049